(3E,5Z)-tetradecadienoate (Homo sapiens): relations recorded in HumanCyc
These relations were computed from reaction records, so a cited paper may support only one of the underlying steps.

(3E,5Z)-tetradecadienoate is produced from (3E,5Z)-tetradecadienoyl-CoA(4-).